RHEA:63324: 1,2-dihexadecanoyl-sn-glycerol + ATP = 1,2-dihexadecanoyl-sn-glycero-3-phosphate + ADP + H(+)

Left side:
- 1,2-dihexadecanoyl-sn-glycerol [1,2-dipalmitoyl-sn-glycerol]: CHEBI:82929; formula C35H68O5, charge 0; SMILES CCCCCCCCCCCCCCCC(=O)OC[C@H](CO)OC(=O)CCCCCCCCCCCCCCC
- ATP [ATP(4−)]: CHEBI:30616; formula C10H12N5O13P3, charge -4; SMILES Nc1ncnc2c1ncn2[C@@H]1O[C@H](COP(=O)([O-])OP(=O)([O-])OP(=O)([O-])[O-])[C@@H](O)[C@H]1O
Right side:
- 1,2-dihexadecanoyl-sn-glycero-3-phosphate [1,2-dihexadecanoyl-sn-glycerol-3-phosphate(2−)]: CHEBI:72859; formula C35H67O8P, charge -2; SMILES CCCCCCCCCCCCCCCC(=O)OC[C@H](COP(=O)([O-])[O-])OC(=O)CCCCCCCCCCCCCCC
- ADP [ADP(3−)]: CHEBI:456216; formula C10H12N5O10P2, charge -3; SMILES Nc1ncnc2c1ncn2[C@@H]1O[C@H](COP(=O)([O-])OP(=O)([O-])[O-])[C@@H](O)[C@H]1O
- H(+) [hydron]: CHEBI:15378; formula H, charge 1; SMILES [H+]
Reaction SMILES (left to right): CCCCCCCCCCCCCCCC(=O)OC[C@H](CO)OC(=O)CCCCCCCCCCCCCCC.NC1=NC=NC2=C1N=CN2[C@@H]1O[C@H](COP(=O)([O-])OP(=O)([O-])OP(=O)([O-])[O-])[C@@H](O)[C@H]1O>>CCCCCCCCCCCCCCCC(=O)OC[C@H](COP(=O)([O-])[O-])OC(=O)CCCCCCCCCCCCCCC.NC1=NC=NC2=C1N=CN2[C@@H]1O[C@H](COP(=O)([O-])OP(=O)([O-])[O-])[C@@H](O)[C@H]1O.[H+]
Status: approved, chemically balanced.
Gene Ontology function: GO:0004143 ATP-dependent diacylglycerol kinase activity
Specific form of: a 1,2-diacyl-sn-glycerol + ATP = a 1,2-diacyl-sn-glycero-3-phosphate + ADP + H(+) (RHEA:10272)

Enzymes curated in Swiss-Prot (5 proteins, 5 organisms):
- Homo sapiens (Human): DGKA, Diacylglycerol kinase alpha (P23743; physiological direction left-to-right; experimental; PMID:2175712)
- Bos taurus (Bovine): DGKA, Diacylglycerol kinase alpha (A0JN54; physiological direction left-to-right; by similarity)
- Mus musculus (Mouse): Dgka, Diacylglycerol kinase alpha (O88673; physiological direction left-to-right; by similarity)
- Rattus norvegicus (Rat): Dgka, Diacylglycerol kinase alpha (P51556; physiological direction left-to-right; by similarity)
- Sus scrofa (Pig): DGKA, Diacylglycerol kinase alpha (P20192; physiological direction left-to-right; by similarity)

Literature: PMID:2175712
